Kctd8, Kctd12 mouse PMID:35017224
GO-CAM causal activity model. Organism: Mus musculus.

Steps, upstream to downstream:
1. activity of Kctd8 [PMID 35017224]
   is causally upstream of or within step 2 (gene expression) [PMID 35017224]
2. gene expression
   occurs in: cholinergic neuron [PMID 35017224]; habenula [PMID 35017224]; axon terminus [PMID 35017224]
   KCTD8 and KCTD12 Facilitate Axonal Expression of GABAB Receptors in Habenula Cholinergic Neurons
3. activity of Kctd12 [PMID 35017224]
   is causally upstream of or within step 4 (gene expression) [PMID 35017224]
4. gene expression
   occurs in: axon terminus [PMID 35017224]; cholinergic neuron [PMID 35017224]; habenula [PMID 35017224]
   KCTD8 and KCTD12 Facilitate Axonal Expression of GABAB Receptors in Habenula Cholinergic Neurons

Gene products: Kctd12, Kctd8